L-methionine biosynthesis via de novo pathway in Buchnera aphidicola subsp. Cinara cedri (strain Cc)

Class: Amino-acid biosynthesis

Sub-pathway: L-methionine from L-homocysteine (MetE route)
Step 1 of 1: 5-methyltetrahydropteroyltriglutamate--homocysteine methyltransferase, gene metE (BCc_017), UniProt Q058E7, EC 2.1.1.14
  5-methyltetrahydropteroyltri-L-glutamate + L-homocysteine = tetrahydropteroyltri-L-glutamate + L-methionine [RHEA:21196]
  Cofactors: Zn(2+)
  Evidence for the pathway: by sequence model
